nitrate reduction VI (assimilatory)

Organisms with evidence: Synechococcus elongatus PCC 7942 = FACHB-805, Azotobacter vinelandii
Source: MetaCyc
The source copy stores no step order; order and directions below are inferred from shared metabolites.

Identifier: PWY490-3
Synonyms: nitrate assimilation
Pathway class: Nitrate Reduction
Expected taxonomic range: Cyanobacteriota

Steps:
1. nitrate + 2 reduced ferredoxin [iron-sulfur] cluster + 2 H+ => nitrite + 2 oxidized ferredoxin [iron-sulfur] cluster + H2O (EC 1.7.7.2; 1.7.7.2-RXN)
   enzyme: ferredoxin--nitrate reductase [Synechococcus elongatus], encoded by narB (Synpcc7942_1235); cofactors: bis(guanylyl molybdopterin) cofactor, a [4Fe-4S] iron-sulfur cluster
   enzyme: nitrate reductase, gene not recorded (protein assimilatory nitrate reductase); cofactors: a [4Fe-4S] iron-sulfur cluster, guanylyl molybdenum cofactor
   enzyme: ferredoxin--nitrate reductase [Azotobacter vinelandii], encoded by AvinDRAFT_8464
2. nitrite + 6 reduced ferredoxin [iron-sulfur] cluster + 8 H+ => ammonium + 2 H2O + 6 oxidized ferredoxin [iron-sulfur] cluster (EC 1.7.7.1; FERREDOXIN--NITRITE-REDUCTASE-RXN)
   enzyme: ferredoxin--nitrite reductase [Synechococcus elongatus], encoded by nirA (Synpcc7942_1240); cofactors: siroheme; inhibited by cyanate, carbamoyl phosphate

Genes (3): narB, AvinDRAFT_8464, nirA
